Fetal heart
Organism: Homo sapiens
Source: UniProt tissue, tissue

Members (41):
1. ADAMTS17, ARHGAP19, ARL1, ATP2A2, CADPS, CCL21, CD109, CDRT15, CEP55, COL4A3, CPNE6, EFNA4, EMILIN2, ENC1, FBN3, FGD1, GPRC5A, HES5, IFT74, KCNIP2, KIF1B, MYPN, NBPF3, NINL, P3H2, POFUT2, PTGES2, RBP7, RILP, SEPTIN4, SLC39A14, SULT1C4, SUN2, SYNM, TET1, TNNT2, ULBP1, WNK3, ZFAND5, ZFPM1, ZNF480